Regulator: beta-D-galactose
Type: small molecule
Organism: Homo sapiens
Identifier: CHEBI:27667

Targets:
1. beta-D-galactose (small molecule) up-regulates the activity of alpha-D-galactose (small molecule) as its precursor. PMID 12753898